Recon3D: Transport, extracellular (part 10 of 22)
Organism: Homo sapiens
2851 reactions and 317 genes.

1159. Isocholic acid transport via bicarbonate countertransport
   Bicarbonate [cytosol] + Isochenodeoxycholic acid; 3beta,7alpha,12alpha-Trihydroxy-5beta-cholanic acid [extracellular space] <=> Bicarbonate [extracellular space] + Isochenodeoxycholic acid; 3beta,7alpha,12alpha-Trihydroxy-5beta-cholanic acid [cytosol]
   Genes: (SLCO1B3) or (SLCO1B1) or (SLC51B) or (SLC51A)
   Evidence: PMID 25210150, 26579438
   Note: Members of the organic anion transporting polypeptide (OATP) family (OATP1B1 and OATP1B3 in humans) in one of the main transporters on the sinusoidal membrane of the hepatocytes.  The heteromeric organic solute transporter alpha-beta (OST?-OST?; SLC51A, SLC51B) is the major transporter on the basolateral membrane of the ileocytes and colonocytes. AH

1160. Lithocholic acid 3-sulfate transport via bicarbonate countertransport
   Bicarbonate [cytosol] + Lithocholic acid 3-sulfate [extracellular space] <=> Bicarbonate [extracellular space] + Lithocholic acid 3-sulfate [cytosol]
   Genes: SLCO1B3 or SLCO1B1
   Evidence: PMID 19131563
   Note: Sulfated bile acids are taken up by OATP family transporters into hepatocytes.

1161. Taurocholic acid 3-sulfate transport via bicarbonate countertransport
   Bicarbonate [cytosol] + Taurocholic acid 3-sulfate [extracellular space] <=> Bicarbonate [extracellular space] + Taurocholic acid 3-sulfate [cytosol]
   Genes: SLCO1B3 or SLCO1B1
   Evidence: PMID 19131563
   Note: Sulfated bile acids are taken up by OATP family transporters into hepatocytes.

1162. Taurochenodeoxycholic acid 3-sulfate transport via bicarbonate countertransport
   Bicarbonate [cytosol] + Taurochenodeoxycholic acid 3-sulfate [extracellular space] <=> Bicarbonate [extracellular space] + Taurochenodeoxycholic acid 3-sulfate [cytosol]
   Genes: SLCO1B3 or SLCO1B1
   Evidence: PMID 19131563
   Note: Sulfated bile acids are taken up by OATP family transporters into hepatocytes.

1163. Taurodeoxycholic acid 3-sulfate transport via bicarbonate countertransport
   Bicarbonate [cytosol] + Taurodeoxycholic acid 3-sulfate [extracellular space] <=> Bicarbonate [extracellular space] + Taurodeoxycholic acid 3-sulfate [cytosol]
   Genes: SLCO1B3 or SLCO1B1
   Evidence: PMID 19131563
   Note: Sulfated bile acids are taken up by OATP family transporters into hepatocytes.

1164. taurohyocholic acid transport via bicarbonate countertransport
   Bicarbonate [cytosol] + Taurohyocholic acid; N-(3alpha,6alpha,7alpha-Trihydroxy-5beta-cholan-24-oyl)taurine [extracellular space] <=> Bicarbonate [extracellular space] + Taurohyocholic acid; N-(3alpha,6alpha,7alpha-Trihydroxy-5beta-cholan-24-oyl)taurine [cytosol]
   Genes: (SLCO1B3) or (SLCO1B1) or (SLC51B) or (SLC51A)
   Evidence: PMID 25210150, 26579438
   Note: Members of the organic anion transporting polypeptide (OATP) family (OATP1B1 and OATP1B3 in humans) in one of the main transporters on the sinusoidal membrane of the hepatocytes.  The heteromeric organic solute transporter alpha-beta (OST?-OST?; SLC51A, SLC51B) is the major transporter on the basolateral membrane of the ileocytes and colonocytes. AH

1165. Tauroursodeoxycholic acid 3-sulfate transport via bicarbonate countertransport
   Bicarbonate [cytosol] + Tauroursodeoxycholic acid 3-sulfate [extracellular space] <=> Bicarbonate [extracellular space] + Tauroursodeoxycholic acid 3-sulfate [cytosol]
   Genes: SLCO1B3 or SLCO1B1
   Evidence: PMID 19131563
   Note: Sulfated bile acids are taken up by OATP family transporters into hepatocytes.

1166. Ursocholic acid transport via bicarbonate countertransport
   Bicarbonate [cytosol] + Ursocholic acid; 3alpha,7beta,12alpha-Trihydroxy-5beta-cholan-24-oic acid; 3alpha,7beta,12alpha-Trihydroxy-5beta-cholanic acid; 7beta-Hydroxyisocholic acid; 7-Epicholic acid [extracellular space] <=> Bicarbonate [extracellular space] + Ursocholic acid; 3alpha,7beta,12alpha-Trihydroxy-5beta-cholan-24-oic acid; 3alpha,7beta,12alpha-Trihydroxy-5beta-cholanic acid; 7beta-Hydroxyisocholic acid; 7-Epicholic acid [cytosol]
   Genes: (SLCO1B3) or (SLCO1B1) or (SLC51B) or (SLC51A)
   Evidence: PMID 25210150, 26579438
   Note: Members of the organic anion transporting polypeptide (OATP) family (OATP1B1 and OATP1B3 in humans) in one of the main transporters on the sinusoidal membrane of the hepatocytes.  The heteromeric organic solute transporter alpha-beta (OST?-OST?; SLC51A, SLC51B) is the major transporter on the basolateral membrane of the ileocytes and colonocytes. AH

1167. Ursodeoxycholic acid 3-sulfate transport via bicarbonate countertransport
   Bicarbonate [cytosol] + Ursodeoxycholic acid 3-sulfate [extracellular space] <=> Bicarbonate [extracellular space] + Ursodeoxycholic acid 3-sulfate [cytosol]
   Genes: SLCO1B3 or SLCO1B1
   Evidence: PMID 19131563
   Note: Sulfated bile acids are taken up by OATP family transporters into hepatocytes.

1168. Ursodeoxycholic acid 3-sulfate ABC bile acid transporter
   H2O [cytosol] + ATP [cytosol] + Ursodeoxycholic acid 3-sulfate [cytosol] => H+ [cytosol] + ADP [cytosol] + Orthophosphate [cytosol] + Ursodeoxycholic acid 3-sulfate [extracellular space]
   Genes: ABCC3 or ABCC3 or ABCC3 or ABCC4 or ABCC2 or ABCG2
   Evidence: PMID 19131563, 25210150
   Note: Sulfated bile acids are excreted from the liver into systematic blood circulation via MRP3 or MRP4.In the enterocyte, they are released into the lumen by MRP2 or ABCG2

1169. Ursocholic acid ABC bile acid transporter
   H2O [cytosol] + ATP [cytosol] + Ursocholic acid; 3alpha,7beta,12alpha-Trihydroxy-5beta-cholan-24-oic acid; 3alpha,7beta,12alpha-Trihydroxy-5beta-cholanic acid; 7beta-Hydroxyisocholic acid; 7-Epicholic acid [cytosol] => H+ [cytosol] + ADP [cytosol] + Orthophosphate [cytosol] + Ursocholic acid; 3alpha,7beta,12alpha-Trihydroxy-5beta-cholan-24-oic acid; 3alpha,7beta,12alpha-Trihydroxy-5beta-cholanic acid; 7beta-Hydroxyisocholic acid; 7-Epicholic acid [extracellular space]
   Genes: ABCC3 or ABCB11 or ABCC3 or ABCC3 or ABCC2 or ABCC4
   Evidence: PMID 25210150, 26579438, 23506869
   Note: The bile salt export pump (BSEP; ABCB11) is the major transporter on the canalicular membrane of the hepatocytes.  MRP3 and MRP4 also contribute. Bile acids in the ileocyte are exported across the apical membrane by MRP2 and across the basolateral membrane by MRP3. Colonocytes also have the MRP3 transporter. Note that affinity of MRP3 for unglucuronidated BAs is low. AH

1170. Ursocholic acid transport via sodium cotransport
   2 Sodium [extracellular space] + Ursocholic acid; 3alpha,7beta,12alpha-Trihydroxy-5beta-cholan-24-oic acid; 3alpha,7beta,12alpha-Trihydroxy-5beta-cholanic acid; 7beta-Hydroxyisocholic acid; 7-Epicholic acid [extracellular space] => 2 Sodium [cytosol] + Ursocholic acid; 3alpha,7beta,12alpha-Trihydroxy-5beta-cholan-24-oic acid; 3alpha,7beta,12alpha-Trihydroxy-5beta-cholanic acid; 7beta-Hydroxyisocholic acid; 7-Epicholic acid [cytosol]
   Genes: (SLC10A1) or (SLC10A2)
   Evidence: PMID 25210150, 26579438
   Note: The Na+-taurocholic acid co-transporting polypeptide (NTCP; SLC10A1) is one of the main transporters on the sinusoidal membrane of the hepatocytes. The apical sodium dependent bile acid transporter (ASBT; SLC10A2) is the major transporter on the brush border membrane of  the ileal enterocyte. AH

1171. Tauroursodeoxycholic acid 3-sulfate ABC bile acid transporter
   H2O [cytosol] + ATP [cytosol] + Tauroursodeoxycholic acid 3-sulfate [cytosol] => H+ [cytosol] + ADP [cytosol] + Orthophosphate [cytosol] + Tauroursodeoxycholic acid 3-sulfate [extracellular space]
   Genes: ABCC3 or ABCC3 or ABCC3 or ABCC4 or ABCC2 or ABCG2
   Evidence: PMID 19131563, 25210150
   Note: Sulfated bile acids are excreted from the liver into systematic blood circulation via MRP3 or MRP4.In the enterocyte, they are released into the lumen by MRP2 or ABCG2

1172. taurohyocholic acid ABC bile acid transporter
   H2O [cytosol] + ATP [cytosol] + Taurohyocholic acid; N-(3alpha,6alpha,7alpha-Trihydroxy-5beta-cholan-24-oyl)taurine [cytosol] => H+ [cytosol] + ADP [cytosol] + Orthophosphate [cytosol] + Taurohyocholic acid; N-(3alpha,6alpha,7alpha-Trihydroxy-5beta-cholan-24-oyl)taurine [extracellular space]
   Genes: ABCC3 or ABCB11 or ABCC3 or ABCC3 or ABCC2
   Evidence: PMID 25210150, 26579438
   Note: The bile salt export pump (BSEP; ABCB11) is the major transporter on the canalicular membrane of the hepatocytes.  Bile acids in the ileocyte are exported across the apical membrane by MRP2 and across the basolateral membrane by MRP3. Colonocytes also have the MRP3 transporter. Note that affinity of MRP3 for unglucuronidated BAs is low. AH

1173. taurohyocholic acid transport via sodium cotransport
   2 Sodium [extracellular space] + Taurohyocholic acid; N-(3alpha,6alpha,7alpha-Trihydroxy-5beta-cholan-24-oyl)taurine [extracellular space] => 2 Sodium [cytosol] + Taurohyocholic acid; N-(3alpha,6alpha,7alpha-Trihydroxy-5beta-cholan-24-oyl)taurine [cytosol]
   Genes: (SLC10A1) or (SLC10A2)
   Evidence: PMID 25210150, 26579438
   Note: The Na+-taurocholic acid co-transporting polypeptide (NTCP; SLC10A1) is one of the main transporters on the sinusoidal membrane of the hepatocytes. The apical sodium dependent bile acid transporter (ASBT; SLC10A2) is the major transporter on the brush border membrane of  the ileal enterocyte. AH

1174. Taurodeoxycholic acid 3-sulfate ABC bile acid transporter
   H2O [cytosol] + ATP [cytosol] + Taurodeoxycholic acid 3-sulfate [cytosol] => H+ [cytosol] + ADP [cytosol] + Orthophosphate [cytosol] + Taurodeoxycholic acid 3-sulfate [extracellular space]
   Genes: ABCC3 or ABCC3 or ABCC3 or ABCC4 or ABCC2 or ABCG2
   Evidence: PMID 19131563, 25210150
   Note: Sulfated bile acids are excreted from the liver into systematic blood circulation via MRP3 or MRP4.In the enterocyte, they are released into the lumen by MRP2 or ABCG2

1175. Taurochenodeoxycholic acid 3-sulfate ABC bile acid transporter
   H2O [cytosol] + ATP [cytosol] + Taurochenodeoxycholic acid 3-sulfate [cytosol] => H+ [cytosol] + ADP [cytosol] + Orthophosphate [cytosol] + Taurochenodeoxycholic acid 3-sulfate [extracellular space]
   Genes: ABCC3 or ABCC3 or ABCC3 or ABCC4 or ABCC2 or ABCG2
   Evidence: PMID 19131563, 25210150
   Note: Sulfated bile acids are excreted from the liver into systematic blood circulation via MRP3 or MRP4.In the enterocyte, they are released into the lumen by MRP2 or ABCG2

1176. Taurocholic acid 3-sulfate ABC bile acid transporter
   H2O [cytosol] + ATP [cytosol] + Taurocholic acid 3-sulfate [cytosol] => H+ [cytosol] + ADP [cytosol] + Orthophosphate [cytosol] + Taurocholic acid 3-sulfate [extracellular space]
   Genes: ABCC3 or ABCC3 or ABCC3 or ABCC4 or ABCC2 or ABCG2
   Evidence: PMID 19131563, 25210150
   Note: Sulfated bile acids are excreted from the liver into systematic blood circulation via MRP3 or MRP4.In the enterocyte, they are released into the lumen by MRP2 or ABCG2

1177. Lithocholic acid 3-sulfate ABC bile acid transporter
   H2O [cytosol] + ATP [cytosol] + Lithocholic acid 3-sulfate [cytosol] => H+ [cytosol] + ADP [cytosol] + Orthophosphate [cytosol] + Lithocholic acid 3-sulfate [extracellular space]
   Genes: ABCC3 or ABCC3 or ABCC3 or ABCC4 or ABCC2 or ABCG2
   Evidence: PMID 19131563, 25210150
   Note: Sulfated bile acids are excreted from the liver into systematic blood circulation via MRP3 or MRP4.In the enterocyte, they are released into the lumen by MRP2 or ABCG2

1178. Isocholic acid ABC bile acid transporter
   H2O [cytosol] + ATP [cytosol] + Isochenodeoxycholic acid; 3beta,7alpha,12alpha-Trihydroxy-5beta-cholanic acid [cytosol] => H+ [cytosol] + ADP [cytosol] + Orthophosphate [cytosol] + Isochenodeoxycholic acid; 3beta,7alpha,12alpha-Trihydroxy-5beta-cholanic acid [extracellular space]
   Genes: ABCC3 or ABCB11 or ABCC3 or ABCC3 or ABCC2 or ABCC4
   Evidence: PMID 25210150, 26579438, 23506869
   Note: The bile salt export pump (BSEP; ABCB11) is the major transporter on the canalicular membrane of the hepatocytes.  MRP3 and MRP4 also contribute. Bile acids in the ileocyte are exported across the apical membrane by MRP2 and across the basolateral membrane by MRP3. Colonocytes also have the MRP3 transporter. Note that affinity of MRP3 for unglucuronidated BAs is low. AH

1179. Isocholic acid transport via sodium cotransport
   2 Sodium [extracellular space] + Isochenodeoxycholic acid; 3beta,7alpha,12alpha-Trihydroxy-5beta-cholanic acid [extracellular space] => 2 Sodium [cytosol] + Isochenodeoxycholic acid; 3beta,7alpha,12alpha-Trihydroxy-5beta-cholanic acid [cytosol]
   Genes: (SLC10A1) or (SLC10A2)
   Evidence: PMID 25210150, 26579438
   Note: The Na+-taurocholic acid co-transporting polypeptide (NTCP; SLC10A1) is one of the main transporters on the sinusoidal membrane of the hepatocytes. The apical sodium dependent bile acid transporter (ASBT; SLC10A2) is the major transporter on the brush border membrane of  the ileal enterocyte. AH

1180. Isochenodeoxycholic acid ABC bile acid transporter
   H2O [cytosol] + ATP [cytosol] + Isochenodeoxycholic acid; 3beta,7alpha-Dihydroxy-5beta-cholanic acid [cytosol] => H+ [cytosol] + ADP [cytosol] + Orthophosphate [cytosol] + Isochenodeoxycholic acid; 3beta,7alpha-Dihydroxy-5beta-cholanic acid [extracellular space]
   Genes: ABCC3 or ABCB11 or ABCC3 or ABCC3 or ABCC2 or ABCC4
   Evidence: PMID 25210150, 26579438, 23506869
   Note: The bile salt export pump (BSEP; ABCB11) is the major transporter on the canalicular membrane of the hepatocytes.  MRP3 and MRP4 also contribute. Bile acids in the ileocyte are exported across the apical membrane by MRP2 and across the basolateral membrane by MRP3. Colonocytes also have the MRP3 transporter. Note that affinity of MRP3 for unglucuronidated BAs is low. AH

1181. Isochenodeoxycholic acid transport via sodium cotransport
   2 Sodium [extracellular space] + Isochenodeoxycholic acid; 3beta,7alpha-Dihydroxy-5beta-cholanic acid [extracellular space] => 2 Sodium [cytosol] + Isochenodeoxycholic acid; 3beta,7alpha-Dihydroxy-5beta-cholanic acid [cytosol]
   Genes: (SLC10A1) or (SLC10A2)
   Evidence: PMID 25210150, 26579438
   Note: The Na+-taurocholic acid co-transporting polypeptide (NTCP; SLC10A1) is one of the main transporters on the sinusoidal membrane of the hepatocytes. The apical sodium dependent bile acid transporter (ASBT; SLC10A2) is the major transporter on the brush border membrane of  the ileal enterocyte. AH

1182. hyocholic acid ABC bile acid transporter
   H2O [cytosol] + ATP [cytosol] + Hyocholic acid; gamma-Muricholate [cytosol] => H+ [cytosol] + ADP [cytosol] + Orthophosphate [cytosol] + Hyocholic acid; gamma-Muricholate [extracellular space]
   Genes: ABCC3 or ABCB11 or ABCC3 or ABCC3 or ABCC2
   Evidence: PMID 25210150, 26579438
   Note: The bile salt export pump (BSEP; ABCB11) is the major transporter on the canalicular membrane of the hepatocytes.  Bile acids in the ileocyte are exported across the apical membrane by MRP2 and across the basolateral membrane by MRP3. Colonocytes also have the MRP3 transporter. Note that affinity of MRP3 for unglucuronidated BAs is low. AH

1183. hyocholic acid transport via sodium cotransport
   2 Sodium [extracellular space] + Hyocholic acid; gamma-Muricholate [extracellular space] => 2 Sodium [cytosol] + Hyocholic acid; gamma-Muricholate [cytosol]
   Genes: (SLC10A1) or (SLC10A2)
   Evidence: PMID 25210150, 26579438
   Note: The Na+-taurocholic acid co-transporting polypeptide (NTCP; SLC10A1) is one of the main transporters on the sinusoidal membrane of the hepatocytes. The apical sodium dependent bile acid transporter (ASBT; SLC10A2) is the major transporter on the brush border membrane of  the ileal enterocyte. AH

1184. Bile salt transport (hyocholic acid)
   Hyocholic acid; gamma-Muricholate [cytosol] <=> Hyocholic acid; gamma-Muricholate [endoplasmic reticulum]
   Evidence: PMID 15975683
   Note: Based on r0970 on VMH, which transports similar compound. AH

1185. Resistance-Nodulation-Cell Division (Rnd) Tcdb:2.A.60.1.14
   Bicarbonate [cytosol] + Taurolithocholate [extracellular space] + Glutathionyl-Leuc4 [cytosol] => Bicarbonate [extracellular space] + Taurolithocholate [cytosol] + Glutathionyl-Leuc4 [extracellular space]
   Genes: SLCO1A2
   Evidence: PMID 11076394, 11076396, 14579113

1186. Resistance-Nodulation-Cell Division (Rnd) Tcdb:2.A.60.1.14
   Bicarbonate [cytosol] + Taurolithocholate [extracellular space] + 1-(S-Glutathionyl)-2,4-Dinitrobenzene [cytosol] => Bicarbonate [extracellular space] + Taurolithocholate [cytosol] + 1-(S-Glutathionyl)-2,4-Dinitrobenzene [extracellular space]
   Genes: SLCO1A2
   Evidence: PMID 11076394, 11076396, 14579113

1187. Resistance-Nodulation-Cell Division (Rnd) Tcdb:2.A.60.1.14
   Bicarbonate [cytosol] + Taurolithocholate [extracellular space] + S-Glutathionyl-Ethacrynic-Acid [cytosol] => Bicarbonate [extracellular space] + Taurolithocholate [cytosol] + S-Glutathionyl-Ethacrynic-Acid [extracellular space]
   Genes: SLCO1A2
   Evidence: PMID 11076394, 11076396, 14579113

1188. Resistance-Nodulation-Cell Division (Rnd) Tcdb:2.A.60.1.14
   Bicarbonate [cytosol] + Glycolithocholate [extracellular space] + Glutathionyl-Leuc4 [cytosol] => Bicarbonate [extracellular space] + Glycolithocholate [cytosol] + Glutathionyl-Leuc4 [extracellular space]
   Genes: SLCO1A2
   Evidence: PMID 11076394, 11076396, 14579113

1189. Resistance-Nodulation-Cell Division (Rnd) Tcdb:2.A.60.1.14
   Bicarbonate [cytosol] + Glycolithocholate [extracellular space] + 1-(S-Glutathionyl)-2,4-Dinitrobenzene [cytosol] => Bicarbonate [extracellular space] + Glycolithocholate [cytosol] + 1-(S-Glutathionyl)-2,4-Dinitrobenzene [extracellular space]
   Genes: SLCO1A2
   Evidence: PMID 11076394, 11076396, 14579113

1190. Resistance-Nodulation-Cell Division (Rnd) Tcdb:2.A.60.1.14
   Bicarbonate [cytosol] + Glycolithocholate [extracellular space] + S-Glutathionyl-Ethacrynic-Acid [cytosol] => Bicarbonate [extracellular space] + Glycolithocholate [cytosol] + S-Glutathionyl-Ethacrynic-Acid [extracellular space]
   Genes: SLCO1A2
   Evidence: PMID 11076394, 11076396, 14579113

1191. Resistance-Nodulation-Cell Division (Rnd) Tcdb:2.A.60.1.14
   Bicarbonate [cytosol] + 1-(S-Glutathionyl)-2,4-Dinitrobenzene [cytosol] + Ursodeoxycholate [extracellular space] => Bicarbonate [extracellular space] + 1-(S-Glutathionyl)-2,4-Dinitrobenzene [extracellular space] + Ursodeoxycholate [cytosol]
   Genes: SLCO1A2
   Evidence: PMID 11076394, 11076396, 14579113

1192. Resistance-Nodulation-Cell Division (Rnd) Tcdb:2.A.60.1.14
   Bicarbonate [cytosol] + S-Glutathionyl-Ethacrynic-Acid [cytosol] + Ursodeoxycholate [extracellular space] => Bicarbonate [extracellular space] + S-Glutathionyl-Ethacrynic-Acid [extracellular space] + Ursodeoxycholate [cytosol]
   Genes: SLCO1A2
   Evidence: PMID 11076394, 11076396, 14579113

1193. Resistance-Nodulation-Cell Division (Rnd) Tcdb:2.A.60.1.14
   Bicarbonate [cytosol] + Tauroursodeoxycholate [extracellular space] + Glutathionyl-Leuc4 [cytosol] => Bicarbonate [extracellular space] + Tauroursodeoxycholate [cytosol] + Glutathionyl-Leuc4 [extracellular space]
   Genes: SLCO1A2
   Evidence: PMID 11076394, 11076396, 14579113

1194. Resistance-Nodulation-Cell Division (Rnd) Tcdb:2.A.60.1.14
   Bicarbonate [cytosol] + Tauroursodeoxycholate [extracellular space] + 1-(S-Glutathionyl)-2,4-Dinitrobenzene [cytosol] => Bicarbonate [extracellular space] + Tauroursodeoxycholate [cytosol] + 1-(S-Glutathionyl)-2,4-Dinitrobenzene [extracellular space]
   Genes: SLCO1A2
   Evidence: PMID 11076394, 11076396, 14579113

1195. Resistance-Nodulation-Cell Division (Rnd) Tcdb:2.A.60.1.14
   Bicarbonate [cytosol] + Tauroursodeoxycholate [extracellular space] + S-Glutathionyl-Ethacrynic-Acid [cytosol] => Bicarbonate [extracellular space] + Tauroursodeoxycholate [cytosol] + S-Glutathionyl-Ethacrynic-Acid [extracellular space]
   Genes: SLCO1A2
   Evidence: PMID 11076394, 11076396, 14579113

1196. Resistance-Nodulation-Cell Division (Rnd) Tcdb:2.A.60.1.14
   Bicarbonate [cytosol] + Glycoursodeoxycholate [extracellular space] + Glutathionyl-Leuc4 [cytosol] => Bicarbonate [extracellular space] + Glycoursodeoxycholate [cytosol] + Glutathionyl-Leuc4 [extracellular space]
   Genes: SLCO1A2
   Evidence: PMID 11076394, 11076396, 14579113

1197. Resistance-Nodulation-Cell Division (Rnd) Tcdb:2.A.60.1.14
   Bicarbonate [cytosol] + Glycoursodeoxycholate [extracellular space] + 1-(S-Glutathionyl)-2,4-Dinitrobenzene [cytosol] => Bicarbonate [extracellular space] + Glycoursodeoxycholate [cytosol] + 1-(S-Glutathionyl)-2,4-Dinitrobenzene [extracellular space]
   Genes: SLCO1A2
   Evidence: PMID 11076394, 11076396, 14579113

1198. Resistance-Nodulation-Cell Division (Rnd) Tcdb:2.A.60.1.14
   Bicarbonate [cytosol] + Glycoursodeoxycholate [extracellular space] + S-Glutathionyl-Ethacrynic-Acid [cytosol] => Bicarbonate [extracellular space] + Glycoursodeoxycholate [cytosol] + S-Glutathionyl-Ethacrynic-Acid [extracellular space]
   Genes: SLCO1A2
   Evidence: PMID 11076394, 11076396, 14579113

1199. Resistance-Nodulation-Cell Division (Rnd) Tcdb:2.A.60.1.14
   Bicarbonate [cytosol] + Glutathionyl-Leuc4 [cytosol] + Sulfoglycolithocholate [extracellular space] => Bicarbonate [extracellular space] + Glutathionyl-Leuc4 [extracellular space] + Sulfoglycolithocholate [cytosol]
   Genes: SLCO1A2
   Evidence: PMID 11076394, 11076396, 14579113

1200. Resistance-Nodulation-Cell Division (Rnd) Tcdb:2.A.60.1.14
   Bicarbonate [cytosol] + 1-(S-Glutathionyl)-2,4-Dinitrobenzene [cytosol] + Sulfoglycolithocholate [extracellular space] => Bicarbonate [extracellular space] + 1-(S-Glutathionyl)-2,4-Dinitrobenzene [extracellular space] + Sulfoglycolithocholate [cytosol]
   Genes: SLCO1A2
   Evidence: PMID 11076394, 11076396, 14579113

1201. Resistance-Nodulation-Cell Division (Rnd) Tcdb:2.A.60.1.14
   Bicarbonate [cytosol] + S-Glutathionyl-Ethacrynic-Acid [cytosol] + Sulfoglycolithocholate [extracellular space] => Bicarbonate [extracellular space] + S-Glutathionyl-Ethacrynic-Acid [extracellular space] + Sulfoglycolithocholate [cytosol]
   Genes: SLCO1A2
   Evidence: PMID 11076394, 11076396, 14579113

1202. Resistance-Nodulation-Cell Division (Rnd) Tcdb:2.A.60.1.14
   Bicarbonate [cytosol] + Glutathionyl-Leuc4 [cytosol] + Sulfotaurolithocholate [extracellular space] => Bicarbonate [extracellular space] + Glutathionyl-Leuc4 [extracellular space] + Sulfotaurolithocholate [cytosol]
   Genes: SLCO1A2
   Evidence: PMID 11076394, 11076396, 14579113

1203. Resistance-Nodulation-Cell Division (Rnd) Tcdb:2.A.60.1.14
   Bicarbonate [cytosol] + 1-(S-Glutathionyl)-2,4-Dinitrobenzene [cytosol] + Sulfotaurolithocholate [extracellular space] => Bicarbonate [extracellular space] + 1-(S-Glutathionyl)-2,4-Dinitrobenzene [extracellular space] + Sulfotaurolithocholate [cytosol]
   Genes: SLCO1A2
   Evidence: PMID 11076394, 11076396, 14579113

1204. Resistance-Nodulation-Cell Division (Rnd) Tcdb:2.A.60.1.14
   Bicarbonate [cytosol] + S-Glutathionyl-Ethacrynic-Acid [cytosol] + Sulfotaurolithocholate [extracellular space] => Bicarbonate [extracellular space] + S-Glutathionyl-Ethacrynic-Acid [extracellular space] + Sulfotaurolithocholate [cytosol]
   Genes: SLCO1A2
   Evidence: PMID 11076394, 11076396, 14579113

1205. Resistance-Nodulation-Cell Division (Rnd) Tcdb:2.A.60.1.14
   Bicarbonate [cytosol] + Sulfochenodeoxycholate [extracellular space] + Glutathionyl-Leuc4 [cytosol] => Bicarbonate [extracellular space] + Sulfochenodeoxycholate [cytosol] + Glutathionyl-Leuc4 [extracellular space]
   Genes: SLCO1A2
   Evidence: PMID 11076394, 11076396, 14579113

1206. Resistance-Nodulation-Cell Division (Rnd) Tcdb:2.A.60.1.14
   Bicarbonate [cytosol] + Sulfochenodeoxycholate [extracellular space] + 1-(S-Glutathionyl)-2,4-Dinitrobenzene [cytosol] => Bicarbonate [extracellular space] + Sulfochenodeoxycholate [cytosol] + 1-(S-Glutathionyl)-2,4-Dinitrobenzene [extracellular space]
   Genes: SLCO1A2
   Evidence: PMID 11076394, 11076396, 14579113

1207. Resistance-Nodulation-Cell Division (Rnd) Tcdb:2.A.60.1.14
   Bicarbonate [cytosol] + Sulfochenodeoxycholate [extracellular space] + S-Glutathionyl-Ethacrynic-Acid [cytosol] => Bicarbonate [extracellular space] + Sulfochenodeoxycholate [cytosol] + S-Glutathionyl-Ethacrynic-Acid [extracellular space]
   Genes: SLCO1A2
   Evidence: PMID 11076394, 11076396, 14579113

1208. Resistance-Nodulation-Cell Division (Rnd) Tcdb:2.A.60.1.14
   Bicarbonate [cytosol] + Bilirubin [extracellular space] + Glutathionyl-Leuc4 [cytosol] => Bicarbonate [extracellular space] + Bilirubin [cytosol] + Glutathionyl-Leuc4 [extracellular space]
   Genes: SLCO1A2
   Evidence: PMID 11076396, 14579113

1209. Resistance-Nodulation-Cell Division (Rnd) Tcdb:2.A.60.1.14
   Bicarbonate [cytosol] + Bilirubin [extracellular space] + 1-(S-Glutathionyl)-2,4-Dinitrobenzene [cytosol] => Bicarbonate [extracellular space] + Bilirubin [cytosol] + 1-(S-Glutathionyl)-2,4-Dinitrobenzene [extracellular space]
   Genes: SLCO1A2
   Evidence: PMID 11076396, 14579113

1210. Resistance-Nodulation-Cell Division (Rnd) Tcdb:2.A.60.1.14
   Bicarbonate [cytosol] + Bilirubin [extracellular space] + S-Glutathionyl-Ethacrynic-Acid [cytosol] => Bicarbonate [extracellular space] + Bilirubin [cytosol] + S-Glutathionyl-Ethacrynic-Acid [extracellular space]
   Genes: SLCO1A2
   Evidence: PMID 11076396, 14579113

1211. Resistance-Nodulation-Cell Division (Rnd) Tcdb:2.A.60.1.14
   Bicarbonate [cytosol] + L-Thyroxine [extracellular space] + Glutathionyl-Leuc4 [cytosol] => Bicarbonate [extracellular space] + L-Thyroxine [cytosol] + Glutathionyl-Leuc4 [extracellular space]
   Genes: SLCO1A2
   Evidence: PMID 11076396, 14579113

1212. T4 Transport via Facilitated Diffusion
   L-Thyroxine [extracellular space] <=> L-Thyroxine [cytosol]
   Genes: SLC16A2
   Evidence: PMID 12871948, 7981683

1213. Resistance-Nodulation-Cell Division (Rnd) Tcdb:2.A.60.1.14
   Bicarbonate [cytosol] + L-Thyroxine [extracellular space] + 1-(S-Glutathionyl)-2,4-Dinitrobenzene [cytosol] => Bicarbonate [extracellular space] + L-Thyroxine [cytosol] + 1-(S-Glutathionyl)-2,4-Dinitrobenzene [extracellular space]
   Genes: SLCO1A2
   Evidence: PMID 11076396, 14579113

1214. Resistance-Nodulation-Cell Division (Rnd) Tcdb:2.A.60.1.14
   Bicarbonate [cytosol] + L-Thyroxine [extracellular space] + S-Glutathionyl-Ethacrynic-Acid [cytosol] => Bicarbonate [extracellular space] + L-Thyroxine [cytosol] + S-Glutathionyl-Ethacrynic-Acid [extracellular space]
   Genes: SLCO1A2
   Evidence: PMID 11076396, 14579113

1215. Resistance-Nodulation-Cell Division (Rnd) Tcdb:2.A.60.1.14
   Bicarbonate [cytosol] + 3,3,5-Triiodo-L-Thyronine [extracellular space] + Glutathionyl-Leuc4 [cytosol] => Bicarbonate [extracellular space] + 3,3,5-Triiodo-L-Thyronine [cytosol] + Glutathionyl-Leuc4 [extracellular space]
   Genes: SLCO1A2
   Evidence: PMID 11076396, 14579113

1216. T3 Transport via Facilitated Diffusion
   3,3,5-Triiodo-L-Thyronine [extracellular space] <=> 3,3,5-Triiodo-L-Thyronine [cytosol]
   Genes: SLC16A2
   Evidence: PMID 12871948, 7981683

1217. Resistance-Nodulation-Cell Division (Rnd) Tcdb:2.A.60.1.14
   Bicarbonate [cytosol] + 3,3,5-Triiodo-L-Thyronine [extracellular space] + 1-(S-Glutathionyl)-2,4-Dinitrobenzene [cytosol] => Bicarbonate [extracellular space] + 3,3,5-Triiodo-L-Thyronine [cytosol] + 1-(S-Glutathionyl)-2,4-Dinitrobenzene [extracellular space]
   Genes: SLCO1A2
   Evidence: PMID 11076396, 14579113

1218. Resistance-Nodulation-Cell Division (Rnd) Tcdb:2.A.60.1.14
   Bicarbonate [cytosol] + 3,3,5-Triiodo-L-Thyronine [extracellular space] + S-Glutathionyl-Ethacrynic-Acid [cytosol] => Bicarbonate [extracellular space] + 3,3,5-Triiodo-L-Thyronine [cytosol] + S-Glutathionyl-Ethacrynic-Acid [extracellular space]
   Genes: SLCO1A2
   Evidence: PMID 11076396, 14579113

1219. Resistance-Nodulation-Cell Division (Rnd) Tcdb:2.A.60.1.14
   Bicarbonate [cytosol] + Glutathionyl-Leuc4 [cytosol] + 3,3',5'-Triiodothyronine [extracellular space] => Bicarbonate [extracellular space] + Glutathionyl-Leuc4 [extracellular space] + 3,3',5'-Triiodothyronine [cytosol]
   Genes: SLCO1A2
   Evidence: PMID 11076396, 14579113

1220. Resistance-Nodulation-Cell Division (Rnd) Tcdb:2.A.60.1.14
   Bicarbonate [cytosol] + 1-(S-Glutathionyl)-2,4-Dinitrobenzene [cytosol] + 3,3',5'-Triiodothyronine [extracellular space] => Bicarbonate [extracellular space] + 1-(S-Glutathionyl)-2,4-Dinitrobenzene [extracellular space] + 3,3',5'-Triiodothyronine [cytosol]
   Genes: SLCO1A2
   Evidence: PMID 11076396, 14579113

1221. Resistance-Nodulation-Cell Division (Rnd) Tcdb:2.A.60.1.14
   Bicarbonate [cytosol] + S-Glutathionyl-Ethacrynic-Acid [cytosol] + 3,3',5'-Triiodothyronine [extracellular space] => Bicarbonate [extracellular space] + S-Glutathionyl-Ethacrynic-Acid [extracellular space] + 3,3',5'-Triiodothyronine [cytosol]
   Genes: SLCO1A2
   Evidence: PMID 11076396, 14579113

1222. Resistance-Nodulation-Cell Division (Rnd) Tcdb:2.A.60.1.14
   Bicarbonate [cytosol] + Prostaglandin E2 [extracellular space] + Glutathionyl-Leuc4 [cytosol] => Bicarbonate [extracellular space] + Prostaglandin E2 [cytosol] + Glutathionyl-Leuc4 [extracellular space]
   Genes: SLCO1A2
   Evidence: PMID 11076396, 14579113

1223. Prostaglandin Uniport
   Prostaglandin E2 [extracellular space] <=> Prostaglandin E2 [cytosol]
   Genes: SLC22A2 or SLC22A2 or SLC22A1
   Evidence: PMID 12827517, 12883891, 9187257
   Note: electrogenic, Na indepdendent & rev NJ

1224. Prostaglandine E2 Transport (ATP-Dependent)
   H2O [cytosol] + ATP [cytosol] + Prostaglandin E2 [cytosol] => H+ [cytosol] + ADP [cytosol] + Orthophosphate [cytosol] + Prostaglandin E2 [extracellular space]
   Genes: ABCC4
   Evidence: PMID 11447229, 12637526, 12835412

1225. Resistance-Nodulation-Cell Division (Rnd) Tcdb:2.A.60.1.14
   Bicarbonate [cytosol] + Prostaglandin E2 [extracellular space] + 1-(S-Glutathionyl)-2,4-Dinitrobenzene [cytosol] => Bicarbonate [extracellular space] + Prostaglandin E2 [cytosol] + 1-(S-Glutathionyl)-2,4-Dinitrobenzene [extracellular space]
   Genes: SLCO1A2
   Evidence: PMID 11076396, 14579113

1226. Resistance-Nodulation-Cell Division (Rnd) Tcdb:2.A.60.1.14
   Bicarbonate [cytosol] + Prostaglandin E2 [extracellular space] + S-Glutathionyl-Ethacrynic-Acid [cytosol] => Bicarbonate [extracellular space] + Prostaglandin E2 [cytosol] + S-Glutathionyl-Ethacrynic-Acid [extracellular space]
   Genes: SLCO1A2
   Evidence: PMID 11076396, 14579113

1227. Resistance-Nodulation-Cell Division (Rnd) Tcdb:2.A.60.1.5
   Bicarbonate [cytosol] + Arachidonate [extracellular space] + S-Glutathionyl-Ethacrynic-Acid [cytosol] => Bicarbonate [extracellular space] + Arachidonate [cytosol] + S-Glutathionyl-Ethacrynic-Acid [extracellular space]
   Genes: SLCO1B1
   Evidence: PMID 11076396, 14579113

1228. Resistance-Nodulation-Cell Division (Rnd) Tcdb:2.A.60.1.5
   Bicarbonate [cytosol] + Leukotriene C4 [extracellular space] + Glutathionyl-Leuc4 [cytosol] => Bicarbonate [extracellular space] + Leukotriene C4 [cytosol] + Glutathionyl-Leuc4 [extracellular space]
   Genes: SLCO1B1
   Evidence: PMID 11076396, 14579113

1229. Organic Anion Transporter 5 Utilized Transport
   Leukotriene C4 [extracellular space] <=> Leukotriene C4 [cytosol]
   Genes: SLC22A10
   Evidence: PMID 11023036, 12739169, 12856180, 12883891, 1554704, 18021224, 4553030, 793184, 8725559, 8781017

1230. Resistance-Nodulation-Cell Division (Rnd) Tcdb:2.A.60.1.5
   Bicarbonate [cytosol] + Leukotriene C4 [extracellular space] + 1-(S-Glutathionyl)-2,4-Dinitrobenzene [cytosol] => Bicarbonate [extracellular space] + Leukotriene C4 [cytosol] + 1-(S-Glutathionyl)-2,4-Dinitrobenzene [extracellular space]
   Genes: SLCO1B1
   Evidence: PMID 11076396, 14579113

1231. Resistance-Nodulation-Cell Division (Rnd) Tcdb:2.A.60.1.5
   Bicarbonate [cytosol] + Leukotriene C4 [extracellular space] + S-Glutathionyl-Ethacrynic-Acid [cytosol] => Bicarbonate [extracellular space] + Leukotriene C4 [cytosol] + S-Glutathionyl-Ethacrynic-Acid [extracellular space]
   Genes: SLCO1B1
   Evidence: PMID 11076396, 14579113

1232. Resistance-Nodulation-Cell Division (Rnd) Tcdb:2.A.60.1.5
   Bicarbonate [cytosol] + Estrone 3-Sulfate [extracellular space] + 1-(S-Glutathionyl)-2,4-Dinitrobenzene [cytosol] => Bicarbonate [extracellular space] + Estrone 3-Sulfate [cytosol] + 1-(S-Glutathionyl)-2,4-Dinitrobenzene [extracellular space]
   Genes: SLCO1B1
   Evidence: PMID 11076396, 14579113

1233. Resistance-Nodulation-Cell Division (Rnd) Tcdb:2.A.60.1.5
   Bicarbonate [cytosol] + Estrone 3-Sulfate [extracellular space] + S-Glutathionyl-Ethacrynic-Acid [cytosol] => Bicarbonate [extracellular space] + Estrone 3-Sulfate [cytosol] + S-Glutathionyl-Ethacrynic-Acid [extracellular space]
   Genes: SLCO1B1
   Evidence: PMID 11076396, 14579113

1234. Resistance-Nodulation-Cell Division (Rnd) Tcdb:2.A.60.1.5
   Bicarbonate [cytosol] + 3Beta-Hydroxyandrost-5-En-17-One 3-Sulfate [extracellular space] + 1-(S-Glutathionyl)-2,4-Dinitrobenzene [cytosol] => Bicarbonate [extracellular space] + 3Beta-Hydroxyandrost-5-En-17-One 3-Sulfate [cytosol] + 1-(S-Glutathionyl)-2,4-Dinitrobenzene [extracellular space]
   Genes: SLCO1B1
   Evidence: PMID 11076396, 14579113

1235. Resistance-Nodulation-Cell Division (Rnd) Tcdb:2.A.60.1.5
   Bicarbonate [cytosol] + 3Beta-Hydroxyandrost-5-En-17-One 3-Sulfate [extracellular space] + S-Glutathionyl-Ethacrynic-Acid [cytosol] => Bicarbonate [extracellular space] + 3Beta-Hydroxyandrost-5-En-17-One 3-Sulfate [cytosol] + S-Glutathionyl-Ethacrynic-Acid [extracellular space]
   Genes: SLCO1B1
   Evidence: PMID 11076396, 14579113

1236. Resistance-Nodulation-Cell Division (Rnd) Tcdb:2.A.60.1.5
   Bicarbonate [cytosol] + Bis(Beta-Glucosyluronate)Bilirubin [extracellular space] + Glutathionyl-Leuc4 [cytosol] => Bicarbonate [extracellular space] + Bis(Beta-Glucosyluronate)Bilirubin [cytosol] + Glutathionyl-Leuc4 [extracellular space]
   Genes: SLCO1B1
   Evidence: PMID 11076396, 14579113

1237. Resistance-Nodulation-Cell Division (Rnd) Tcdb:2.A.60.1.5
   Bicarbonate [cytosol] + Bis(Beta-Glucosyluronate)Bilirubin [extracellular space] + 1-(S-Glutathionyl)-2,4-Dinitrobenzene [cytosol] => Bicarbonate [extracellular space] + Bis(Beta-Glucosyluronate)Bilirubin [cytosol] + 1-(S-Glutathionyl)-2,4-Dinitrobenzene [extracellular space]
   Genes: SLCO1B1
   Evidence: PMID 11076396, 14579113

1238. Resistance-Nodulation-Cell Division (Rnd) Tcdb:2.A.60.1.5
   Bicarbonate [cytosol] + Bis(Beta-Glucosyluronate)Bilirubin [extracellular space] + S-Glutathionyl-Ethacrynic-Acid [cytosol] => Bicarbonate [extracellular space] + Bis(Beta-Glucosyluronate)Bilirubin [cytosol] + S-Glutathionyl-Ethacrynic-Acid [extracellular space]
   Genes: SLCO1B1
   Evidence: PMID 11076396, 14579113

1239. Bile Acid Intracellular Transport
   Taurochenodeoxycholate [extracellular space] <=> Taurochenodeoxycholate [cytosol]
   Note: unknown mechanism, however bile acids need to be secreted out of the cell NJ

1240. ATP-Binding Cassette (ABC) Tcdb:3.A.1.201.2
   H2O [cytosol] + ATP [cytosol] + Taurochenodeoxycholate [cytosol] => H+ [cytosol] + ADP [cytosol] + Orthophosphate [cytosol] + Taurochenodeoxycholate [extracellular space]
   Genes: ABCB11
   Evidence: PMID 15297262, 17416343

1241. Glycoside-Pentoside-Hexuronide (Gph):Cation Symporter Tcdb:2.A.28.1.1
   2 Sodium [extracellular space] + Taurochenodeoxycholate [extracellular space] => 2 Sodium [cytosol] + Taurochenodeoxycholate [cytosol]
   Genes: SLC10A1
   Evidence: PMID 11076396, 11819755, 17404808, 6384004

1242. HMR 9603
   3 Sodium [extracellular space] + 2 Chloride [extracellular space] + Glycine Betaine [extracellular space] => 3 Sodium [cytosol] + Glycine Betaine [cytosol] + 2 Chloride [cytosol]
   Genes: SLC6A12

1243. Betaine Transport (Sodium Symport) (2:1)
   2 Sodium [extracellular space] + Glycine Betaine [extracellular space] <=> 2 Sodium [cytosol] + Glycine Betaine [cytosol]
   Genes: SLC6A12
   Evidence: PMID 12719981

1244. HMR 9613
   2 Sodium [extracellular space] + 4-Aminobutanoate [extracellular space] + Chloride [extracellular space] => 2 Sodium [cytosol] + 4-Aminobutanoate [cytosol] + Chloride [cytosol]
   Genes: SLC6A13 or SLC6A11 or SLC6A1

1245. HMR 9620
   Sodium [extracellular space] + Choline [extracellular space] + Chloride [extracellular space] => Sodium [cytosol] + Choline [cytosol] + Chloride [cytosol]
   Genes: SLC5A7

1246. Folate Transport by Oats
   Folate [extracellular space] + Sulfate [cytosol] <=> Folate [cytosol] + Sulfate [extracellular space]
   Genes: SLC22A7 or SLC22A8 or SLC22A11

1247. Sulfate Transport via Oxalate Antiport (2:1)
   Oxalate [cytosol] + 2 Sulfate [extracellular space] => Oxalate [extracellular space] + 2 Sulfate [cytosol]
   Genes: SLC26A6 or SLC26A6 or SLC26A6
   Evidence: PMID 12759755

1248. Sulfate Transport via Sodium Symport
   2 Sodium [extracellular space] + Sulfate [extracellular space] <=> 2 Sodium [cytosol] + Sulfate [cytosol]
   Genes: SLC13A4
   Evidence: PMID 10535998, 15607730

1249. Active Transport, EC 4.1.3.6
   H2O [cytosol] + ATP [cytosol] + Sulfate [cytosol] => H+ [cytosol] + ADP [cytosol] + Orthophosphate [cytosol] + Sulfate [extracellular space]
   Evidence: PMID 15297262